MNXR103906: RE3440

Reaction: 2 H(+) (MNXM1) + 13'-Hydroxy-gamma-tocotrienol (MNXM33320) + 2 O2 (MNXM735438) + 2 NADPH (MNXM738702) = 13'-carboxy-gamma-tocotrienol (MNXM33316) + 2 NADP(+) (MNXM5) + 3 H2O (WATER)
Mass and charge balanced.
Compounds:
- H(+) (MNXM1; mnx:PROTON), H, charge 1, SMILES [H+]
- 13'-Hydroxy-gamma-tocotrienol (MNXM33320; chebi:231108), C28H42O3, charge 0, SMILES CC1=C(C)C2=C(C=C1O)CC[C@](C)(CC/C=C(\C)CC/C=C(\C)CC/C=C(\C)CO)O2
- O2 (MNXM735438; chebi:15379), O2, charge 0, SMILES O=O
- NADPH (MNXM738702; chebi:57783), C21H26N7O17P3, charge -4, SMILES NC(=O)C1=CN([C@@H]2O[C@H](COP(=O)([O-])OP(=O)([O-])OC[C@H]3O[C@@H](N4C=NC5=C4N=CN=C5N)[C@H](OP(=O)([O-])[O-])[C@@H]3O)[C@@H](O)[C@H]2O)C=CC1
- 13'-carboxy-gamma-tocotrienol (MNXM33316; chebi:139534), C28H40O4, charge 0, SMILES CC1=C(C)C2=C(C=C1O)CC[C@@](C)(CC/C=C(\C)CC/C=C(\C)CC/C=C(\C)C(=O)O)O2
- NADP(+) (MNXM5; chebi:58349), C21H25N7O17P3, charge -3, SMILES NC(=O)C1=CC=C[N+]([C@@H]2O[C@H](COP(=O)([O-])OP(=O)([O-])OC[C@H]3O[C@@H](N4C=NC5=C4N=CN=C5N)[C@H](OP(=O)([O-])[O-])[C@@H]3O)[C@@H](O)[C@H]2O)=C1
- H2O (WATER; mnx:WATER), H2O, charge 0, SMILES [H]O[H]

The same reaction in each source database:
- BiGG RE3440C (RE3440): 3 H2O H2O + 2 Nicotinamide adenine dinucleotide phosphate + 13'-carboxy-gama-tocotrienol = H+ + 2 Nicotinamide adenine dinucleotide phosphate - reduced + 2 O2 O2 + 13'-hydroxy-gama-tocotrienol
- BiGG RE3440R (RE3440): 3 H2O H2O + 2 Nicotinamide adenine dinucleotide phosphate + 13'-carboxy-gama-tocotrienol = H+ + 2 Nicotinamide adenine dinucleotide phosphate - reduced + 2 O2 O2 + 13'-hydroxy-gama-tocotrienol
- VMH RE3440C: 2 O2 + h + 2 Nicotinamide adenine dinucleotide phosphate - reduced + 13-hydroxy-gama-tocotrienol => 3 Water + 2 Nicotinamide adenine dinucleotide phosphate + 13-carboxy-gama-tocotrienol
- VMH RE3440R: 2 O2 + h + 2 Nicotinamide adenine dinucleotide phosphate - reduced + 13-hydroxy-gama-tocotrienol => 3 Water + 2 Nicotinamide adenine dinucleotide phosphate + 13-carboxy-gama-tocotrienol
